Reaction: beta-L-ribulofuranose (MNXM1371693) [side 1] + H(+) (MNXM1) [side 1] + ADP (MNXM40333) [side 1] + phosphate (MNXM9) [side 1] = beta-L-ribulofuranose (MNXM1371693) [side 2] + ATP (MNXM3) [side 1] + H2O (WATER) [side 1]
Mass and charge balanced. Transport between compartments.
Compounds:
- beta-L-ribulofuranose (MNXM1371693; metacycM:CPD-24959), C5H10O5, charge 0, SMILES OC[C@]1(O)OC[C@H](O)[C@@H]1O
- H(+) (MNXM1; mnx:PROTON), H, charge 1, SMILES [H+]
- ADP (MNXM40333; chebi:456216), C10H12N5O10P2, charge -3, SMILES NC1=NC=NC2=C1N=CN2[C@@H]1O[C@H](COP(=O)([O-])OP(=O)([O-])[O-])[C@@H](O)[C@H]1O
- phosphate (MNXM9; chebi:43474), HO4P, charge -2, SMILES [H]OP(=O)([O-])[O-]
- ATP (MNXM3; chebi:30616), C10H12N5O13P3, charge -4, SMILES NC1=NC=NC2=C1N=CN2[C@@H]1O[C@H](COP(=O)([O-])OP(=O)([O-])OP(=O)([O-])[O-])[C@@H](O)[C@H]1O
- H2O (WATER; mnx:WATER), H2O, charge 0, SMILES [H]O[H]

The same reaction in each source database:
- ModelSEED: H2O [inside] + ATP [inside] + L-Ribulose [outside] = ADP [inside] + Phosphate [inside] + H+ [inside] + L-Ribulose [inside]

Names: monosaccharide-transporting ATPase; 3.6.3.17-RXN.ce.metaexp.L-RIBULOSE_L-RIBULOSE; ATP phosphohydrolase (monosaccharide-importing)
EC numbers: 3.6.3.17 (Transferred entry: 7.5.2.8)
Source identifiers: ModelSEED rxn18465
MetaNetX MNXR174785
